Bscl2 (MGI:MGI:1298392)
GO-CAM causal activity model. Organism: Mus musculus.

Annotated activities:
- Bscl2 acts causally upstream of or within adipose tissue development [PMID 21551454]
- Bscl2 acts causally upstream of or within lipid droplet formation (occurs in hepatocyte) [PMID 23458123]
- Bscl2 acts causally upstream of or within lipid droplet organization [PMID 24778225]
- Bscl2 acts causally upstream of or within fat cell differentiation (occurs in preadipocyte) [PMID 23458123]
- Bscl2 acts causally upstream of or within cytosolic lipolysis [PMID 24622797]
- Bscl2 acts causally upstream of or within lipid storage (occurs in hepatocyte) [PMID 23458123]
- Bscl2 acts causally upstream of or within spermatid differentiation (occurs in testis) [PMID 24778225]
Other statements:
- Bscl2 (located in endoplasmic reticulum (part of neuron)) [PMID 18585921]
- Bscl2 (located in endoplasmic reticulum (part of preadipocyte)) [PMID 23458123]